One subsystem of iY75_1357, a genome-scale metabolic model of Escherichia coli str. K-12 substr. W3110: 2 reactions and 4 genes.

reaction | equation | compartment | EC | gene rule | PMID
Penicillin transport via outer membrane porin | Penicillin G [extracellular space] ⇌ Penicillin G [periplasm] | several | - | Y7U_RS01230 or Y7U_RS04825 or Y7U_RS07240 or Y7U_RS11575 | -
6 aminopenicillanic acid transport via outer membrane porin | 6 Aminopenicillanic acid [extracellular space] ⇌ 6 Aminopenicillanic acid [periplasm] | several | - | Y7U_RS01230 or Y7U_RS04825 or Y7U_RS07240 or Y7U_RS11575 | -

Genes: Y7U_RS01230, Y7U_RS04825, Y7U_RS07240, Y7U_RS11575

Subsystem: penicillin breakdown